Rps3a: innate immunity interactions
Curated in InnateDB. Organism: Mus musculus.

- Eed interacts with Rps3a (physical association). coimmunoprecipitation, stem cell, embryo, PMID 24457600; affinity chromatography technology, PMID 24457600